BPI (Homo sapiens): relations recorded in Comparative Toxicogenomics Database

BPI is affected by Aflatoxin B2 alpha [PMID 30157460]; Arsenic Trioxide [PMID 15761015, 20458559]; aflatoxin B1 [PMID 30157460]; all-trans-retinoic acid [PMID 15498508, 33167477]; benzo[a]pyrene [PMID 27901495]; cadmium sulfate [PMID 12064557, 14676411]; cyclophosphamide [PMID 17403535]; diazinon [PMID 22964155]; sodium arsenite [PMID 28589171]; tamibarotene [PMID 15498508]; tebuconazole [PMID 30458266].